EC 1.3.3.4: protoporphyrinogen oxidase (BRENDA) (part 7 of 11)
Application in Myxococcus xanthus: analysis (advantages of the continuous spectrofluorimetric assay over the discontinuous assay is of importance for both the kinetic characterization of recombinant PPOs and the detection of low concentrations of this enzyme in biological samples) [Shepherd 2005]; medicine (conserved structural features in relation to a number of South African variegate porphyria-causing mutations in the human enzyme) [Corradi 2006]; in rice plants, outstanding resistance to Protox-inhibiting herbicides can be achieved by expression of Myxococcus xanthus Protox [Yang 2006]; presence of the plastidal transit sequence neither excludes the intrinsic ability of subcellular translocation of Protox nor changes herbicide resistance in TTS lines [Jung 2006]
Names used in Myxococcus xanthus: PPO [Shepherd 2005, Lee 2007, Roy 2010, Chun 2013]; PPOX [Corradi 2006, Boateng 2015]; protoporphyrinogen IX oxidase [Corradi 2006]; protox [Yang 2006, Jung 2006, Jung 2008a]; hemY [Boateng 2015, Chun 2013]; MxPPOX [Boateng 2015]; MxProtox [Park 2017]

Protein in Bacillus subtilis: studied in [Corrigall 1998, Jeong 2001, Jung 2004, Kuk 2005, Tan 2008]; cgoX (P32397) [Jeong 2003, Sun 2009, Qin 2010, Hansson 1997]
Natural substrates and products in Bacillus subtilis: protoporphyrinogen-IX + 3 O2 -> protoporphyrin-IX + 3 H2O2 (penultimate step of heme and chlorophyll biosynthesis) [Corrigall 1998, Jeong 2001]; protoporphyrinogen-IX + 3 O2 -> protoporphyrin-IX + 3 H2O2 [Jeong 2003]; protoporphyrinogen-IX + 3 O2 -> protoporphyrin-IX + 3 H2O2 (penultimate step before the chlorophyl and heme synthesis diverge in plants) [Jung 2004]; protoporphyrinogen IX + 3 O2 -> protoporphyrin + 3 H2O2 [Sun 2009, Tan 2008]; protoporphyrinogen IX + 3 O2 -> protoporphyrin IX + 3 H2O2 [Qin 2010]; protoporphyrinogen IX + O2 -> protoporphyrin IX + H2O (20fold lower activity with protoporphyrinogen IX compared to coproporphyrinogen III) [Hansson 1997]
Substrates and products in Bacillus subtilis: coproporphyrinogen-III + 3 O2 -> coproporphyrin-III + 3 H2O2 [Corrigall 1998]; mesoporphyrinogen-IX + 3 O2 -> mesoporphyrin-IX + 3 H2O2 [Corrigall 1998]; protoporphyrinogen-IX + 3 O2 -> protoporphyrin-IX + 3 H2O2 [Corrigall 1998, Jeong 2001, Jung 2004]; protoporphyrinogen IX + 3 O2 -> protoporphyrin + 3 H2O2 (Bacillus subtilis PPO shows a broad substrate specificity involving residue Y366 at a site adjacent to substrate and FAD cofactor, modeling and docking studies and structure-function relationship, overview) [Sun 2009]; protoporphyrinogen IX + 3 O2 -> protoporphyrin + 3 H2O2 (PPO catalyzes the oxygen-dependent six-electron oxidation of protoporphyrinogen IX, i.e. protogen IX, to the fully conjugated macrocycle of protoporphyrin IX, i.e. proto IX) [Tan 2008]; bsPPO has a broader substrate specificity compared to other PPOs, substrate binding structure comparison of wild-type and mutant enzymes, overview [Qin 2010]
Cofactors in Bacillus subtilis: FAD (noncovalently bound) [Corrigall 1998]; FAD [Jeong 2001, Jeong 2003, Jung 2004, Sun 2009, Hansson 1997]; FAD (protoporphyrinogen oxidase is a FAD-containing enzyme) [Tan 2008]; FAD (a FAD molecule is non-covalently bound to domain I, binding structure, overview) [Qin 2010]
Activators (+) in Bacillus subtilis: n-octylglucopyranoside (1 mM results in maximal activity) [Jeong 2001]; imidazole (activates recombinant wild-type enzyme and mutant V311M) [Jeong 2003]; Tween 20 (activates recombinant wild-type enzyme and mutant V311M) [Jeong 2003]
Inhibitors (-) in Bacillus subtilis: acifluorfen (no inhibition at 0.1 mM) [Corrigall 1998]; acifluorfen-methyl (weak) [Corrigall 1998]; bilirubin (competitive) [Corrigall 1998]; Biliverdin (competitive) [Corrigall 1998]; hemin (competitive) [Corrigall 1998]; inhibited by diphenylether herbicides [Jeong 2001]; NaCl (inhibits recombinant wild-type enzyme and mutant V311M) [Jeong 2003]; oxyfluorfen (a diphenyl ether herbicide, competitive, the mutant V311M is slightly less sensitive to inhibition than the wild-type enzyme, inhibition kinetics) [Jeong 2003]; carfentrazone-ethyl (22% less inhibition is found in T3 transgenic lines) [Kuk 2005]; oxyfluorfen (26% less inhibition is found in T3 transgenic lines) [Kuk 2005]; acifluorfen [Sun 2009]; Bacillus subtilis PPO is unique because of its resistance to inhibition by diphenylethers involving residue Y366 at a site adjacent to substrate and FAD cofactor, modeling and docking studies, overview [Sun 2009]; acifluorfen (competitive inhibition with respect to protoporphyrinogen IX) [Tan 2008]; acifluorfen (a herbicide, binding structure, overview) [Qin 2010]
Ki in Bacillus subtilis: 2.3 mM for hemin [Corrigall 1998]; 4 mM for Biliverdin [Corrigall 1998]; 4.4 mM for bilirubin [Corrigall 1998]; 0.011 mM for oxyfluorfen (recombinant wild-type enzyme, pH 7.4, 25°C) [Jeong 2003]; 0.0177 mM for oxyfluorfen (recombinant mutant V311M, pH 7.4, 25°C) [Jeong 2003]; 0.029 mM for acifluorfen (pH 7.5, 22°C, recombinant mutant Y366A) [Sun 2009]; 0.033 mM for acifluorfen (pH 7.5, 22°C, recombinant wild-type enzyme) [Sun 2009]; 0.053 mM for acifluorfen (pH 7.5, 22°C, recombinant mutant Y366H) [Sun 2009]; 0.154 mM for acifluorfen (pH 7.5, 22°C, recombinant mutant Y366E) [Sun 2009]
IC50 in Bacillus subtilis: 0.133 mM for acifluorfen (pH 7.5, 22°C, recombinant mutant Y366H) [Sun 2009]; 0.173 mM for acifluorfen (pH 7.5, 22°C, recombinant mutant Y366A) [Sun 2009]; 0.183 mM for acifluorfen (pH 7.5, 22°C, recombinant wild-type enzyme) [Sun 2009]; 0.617 mM for acifluorfen (pH 7.5, 22°C, recombinant mutant Y366E) [Sun 2009]
KM in Bacillus subtilis: 0.001 mM for protoporphyrinogen-IX [Corrigall 1998]; 0.0049 mM for Mesoporphyrinogen-IX [Corrigall 1998]; 0.0053 mM for Coproporphyrinogen-III [Corrigall 1998]; 0.0063 mM for protoporphyrinogen-IX [Jeong 2001]; 0.0032 mM for protoporphyrinogen-IX (recombinant wild-type enzyme and recombinant mutant V311M, pH 7.4, 25°C) [Jeong 2003]; 0.00067 mM for protoporphyrinogen IX (pH 7.5, 22°C, recombinant wild-type enzyme) [Sun 2009]; 0.00107 mM for protoporphyrinogen IX (pH 7.5, 22°C, recombinant mutant Y366A) [Sun 2009]; 0.00234 mM for protoporphyrinogen IX (pH 7.5, 22°C, recombinant mutant Y366E) [Sun 2009]; 0.00354 mM for protoporphyrinogen IX (pH 7.5, 22°C, recombinant mutant Y366H) [Sun 2009]; steady-state kinetics, overview [Tan 2008]; 0.007 mM for protoporphyrinogen IX (pH 7.5, 25°C) [Tan 2008]; 0.001 mM for protoporphyrinogen IX (mutant F227R, pH 7.5, temperature not specified in the publication) [Qin 2010]; 0.001 mM for protoporphyrinogen IX (mutant I176A, pH 7.5, temperature not specified in the publication) [Qin 2010]; 0.001 mM for protoporphyrinogen IX (mutant K71A, pH 7.5, temperature not specified in the publication) [Qin 2010]; 0.001 mM for protoporphyrinogen IX (mutant P64A, pH 7.5, temperature not specified in the publication) [Qin 2010]; 0.001 mM for protoporphyrinogen IX (wild-type enzyme, pH 7.5, temperature not specified in the publication) [Qin 2010]
kcat in Bacillus subtilis: 0.000833 s-1 for Coproporphyrinogen-III [Corrigall 1998]; 0.00317 s-1 for protoporphyrinogen-IX [Corrigall 1998]; 0.0448 s-1 for Mesoporphyrinogen-IX [Corrigall 1998]; 0.00000783 s-1 for protoporphyrinogen-IX [Jeong 2001]; 12.9 s-1 for protoporphyrinogen-IX (recombinant mutant V311M, pH 7.4, 25°C) [Jeong 2003]; 14.1 s-1 for protoporphyrinogen-IX (recombinant wild-type enzyme, pH 7.4, 25°C) [Jeong 2003]; 0.00015 s-1 for protoporphyrinogen IX (pH 7.5, 22°C, recombinant mutant Y366E) [Sun 2009]; 0.00042 s-1 for protoporphyrinogen IX (pH 7.5, 22°C, recombinant mutant Y366A) [Sun 2009]; 0.0016 s-1 for protoporphyrinogen IX (pH 7.5, 22°C, recombinant mutant Y366H) [Sun 2009]; 0.0034 s-1 for protoporphyrinogen IX (pH 7.5, 22°C, recombinant wild-type enzyme) [Sun 2009]; 0.0004 s-1 for protoporphyrinogen IX (mutant K71A, pH 7.5, temperature not specified in the publication) [Qin 2010]; 0.001 s-1 for protoporphyrinogen IX (mutant I176A, pH 7.5, temperature not specified in the publication) [Qin 2010]; 0.0027 s-1 for protoporphyrinogen IX (mutant P64A, pH 7.5, temperature not specified in the publication) [Qin 2010]; 0.0131 s-1 for protoporphyrinogen IX (wild-type enzyme, pH 7.5, temperature not specified in the publication) [Qin 2010]; 0.0181 s-1 for protoporphyrinogen IX (mutant F227R, pH 7.5, temperature not specified in the publication) [Qin 2010]
kcat/KM in Bacillus subtilis: 0.016 mM-1 s-1 for protoporphyrinogen IX (mutant K71A, pH 7.5, temperature not specified in the publication) [Qin 2010]; 0.027 mM-1 s-1 for protoporphyrinogen IX (mutant I176A, pH 7.5, temperature not specified in the publication) [Qin 2010]; 0.057 mM-1 s-1 for protoporphyrinogen IX (mutant P64A, pH 7.5, temperature not specified in the publication) [Qin 2010]; 0.464 mM-1 s-1 for protoporphyrinogen IX (mutant F227R, pH 7.5, temperature not specified in the publication) [Qin 2010]; 0.784 mM-1 s-1 for protoporphyrinogen IX (wild-type enzyme, pH 7.5, temperature not specified in the publication) [Qin 2010]
Function in Bacillus subtilis: metabolism (protoporphyrinogen IX oxidase is the last common enzyme of heme and chlorophyll biosynthesis) [Sun 2009]; malfunction (when PPO is inhibited, protoporphyrin IX accumulates to cause light-dependent membrane damage) [Tan 2008]; metabolism (protoporphyrinogen oxidase acts in the tetrapyrrole biosynthetic pathway that leads to the formation of both heme and chlorophylls) [Tan 2008]; physiological function (protoporphyrinogen oxidase is one of the most important action targets of commercial herbicides) [Tan 2008]; metabolism (PPO plays an important part in the heme/chlorophyll biosynthetic pathway) [Qin 2010]
Localisation in Bacillus subtilis: soluble (Bacillus subtilis PPO is unique among PPO family members in that it is a soluble monomer) [Qin 2010]
Variants in Bacillus subtilis: V311M (site-directed mutagenesis, mutant shows similar kinetics compared to the wild-type enzyme, but slightly decreased activity dependent on pH, and NaCl, Tween 20, and imidazole concentrations) [Jeong 2003]; construction of transgenic Oryza sativa plants, enzyme is targeted to the cytoplasm or the chloroplasts, mutant plant show higher enzyme and photosynthetic activities, phenotype alterations compared to wild-type plants, e.g. narrower and more horizontal leaves or increased number of tiller buds, overview [Jung 2004]; Bacillus subtilis Protox gene Agrobacterium-mediated transformation into rice T3 transgenic lines, Protox activity is 56% higher in the transgenic line than in wild-type rice, indicating that Bacillus subtilis Protox gene produces an enzyme that is functionally active in transgenic rice line [Kuk 2005]; Y366A (site-directed mutagenesis, the mutant enzyme shows 10% of wild-type enzyme activity) [Sun 2009]; Y366E (site-directed mutagenesis, the mutant enzyme shows 1% of wild-type enzyme activity) [Sun 2009]; Y366H (site-directed mutagenesis, the mutant enzyme shows 10% of wild-type enzyme activity) [Sun 2009]; F227R (the mutant shows reduced activity compared to the wild-type enzyme) [Qin 2010]; I176A (the mutant shows reduced activity compared to the wild-type enzyme) [Qin 2010]; K71A (the mutant shows reduced activity compared to the wild-type enzyme) [Qin 2010]; P64A (the mutant shows reduced activity compared to the wild-type enzyme) [Qin 2010]
Subunits in Bacillus subtilis: monomer (gel filtration, SDS-PAGE) [Corrigall 1998]; x * 56000, recombinant wild-type enzyme and mutant V311M, SDS-PAGE [Jeong 2003]; modeling and docking studies and structure-function relationship, overview. Homology modelling and structure comparisons, overview [Sun 2009]; monomer (Bacillus subtilis PPO is unique among PPO family members in that it is a soluble monomer) [Qin 2010]; prototypical PPO enzyme structure consists of three domains: a FAD-binding domain, a substrate binding domain and a membrane-binding domain, structure analysis and comparison, overview [Qin 2010]; x * 53000, SDS-PAGE [Hansson 1997]
Molecular weight in Bacillus subtilis: 54000 Da (gel filtration) [Corrigall 1998]; 56000 Da (SDS-PAGE) [Corrigall 1998]; 56000 Da (x * 56000, recombinant wild-type enzyme and mutant V311M, SDS-PAGE) [Jeong 2003]; 53000 Da (x * 53000, SDS-PAGE) [Hansson 1997]
pH optimum in Bacillus subtilis: 8.7 [Corrigall 1998]; 7.4 (recombinant wild-type enzyme) [Jeong 2003]; 7.5 (recombinant mutant V311M) [Jeong 2003]; 7.5 (assay at) [Sun 2009, Tan 2008, Qin 2010]
Temperature optimum in Bacillus subtilis: 25 °C (assay at) [Jeong 2003, Tan 2008]; 22 °C (assay at room temperature) [Sun 2009]
Crystal structure in Bacillus subtilis: purified native and SeMet-labeled enzyme in complex with inhibitor acifluorfen, sitting-drop, vapor-diffusion method, 10 mg/ml wild-type bsPPO protein in 50 mM TrisHCl, pH 7.5, 200 mM sodium chloride, 5 mM DTT, 1 mM EDTA, and acifluorfen in a 1:5 ratio, equilibrating against a reservoir solution of 2.4 M ammonium phosphate dibasic, 0.1 M Tris-HCl, pH 7.5, 1 week, 20°C, X-ray diffraction structure determination and analysis at 2.8-3.5 A resolution [Qin 2010]
Cloning in Bacillus subtilis: in Escherichia coli, His-tag inserted for purification [Corrigall 1998]; expression of wild-type and mutant V311M as His-tagged enzymes in Escherichia coli strain BL21(DE3) [Jeong 2003]; expression of the enzyme in transgenic rice plants using Agrobacterium tumefaciens transformation system [Jung 2004]; expression of wild-type and mutant enzymes in Escherichia coli strain XL-1 Blue in inclusion bodies [Sun 2009]; expression of His-tagged enzyme in Escherichia coli [Tan 2008]; the enzyme gene is fused in its 3'-end to a polynucleotide encoding six histidine residues and expressed in both Escherichia coli BL21(DE3) cells and Bacillus subtilis 168A cells [Hansson 1997]
Purification in Bacillus subtilis: cloned enzyme [Corrigall 1998, Jeong 2001]; recombinant His-tagged wild-type and mutant V311M from Escherichia coli by nickel affinity chromatography [Jeong 2003]; recombinant wild-type and mutant enzymes from Escherichia coli strain XL-1 Blue inclusion bodies [Sun 2009]; recombinant His-tagged enzyme from Escherichia coli by nickel affinity chromatography [Tan 2008]; Ni2+ affinity column chromatography [Hansson 1997]
Application in Bacillus subtilis: transgenic rice lines are resistant to the herbicides carfentrazone-ethyl and oxyfluorfen [Kuk 2005]; drug development (protoporphyrinogen oxidase is one of the most important action targets of commercial herbicides) [Tan 2008]
Names used in Bacillus subtilis: Protox enzyme [Jeong 2003]; protox [Jung 2004, Kuk 2005]; PPO [Sun 2009, Tan 2008, Qin 2010]; protoporphyrinogen IX oxidase [Sun 2009, Qin 2010, Hansson 1997]; hemY [Hansson 1997]

Protein in Chenopodium album: studied in [Luo 2008, Zhang 2010, Chen 2017, Lee 2021]
Natural substrates and products in Chenopodium album: protoporphyrinogen IX + 3 O2 -> protoporphyrin IX + 3 H2O2 [Lee 2021]
Substrates and products in Chenopodium album: protoporphyrinogen-IX + 3 O2 -> protoporphyrin-IX + 3 H2O2 [Luo 2008]
Inhibitors (-) in Chenopodium album: 1-(4-chlorophenyl)-3-[2,4-dichloro-5-[4-(difluoromethyl)-3-methyl-5-oxo-4,5-dihydro-1H-1,2,4-triazol-1-yl]phenyl]urea [Luo 2008]; 1-[2,4-dichloro-5-[4-(difluoromethyl)-3-methyl-5-oxo-4,5-dihydro-1H-1,2,4-triazol-1-yl]phenyl]-3-phenylurea [Luo 2008]; 1-[2-bromo-5-[4-(difluoromethyl)-3-methyl-5-oxo-4,5-dihydro-1H-1,2,4-triazol-1-yl]-4-fluorophenyl]-3-(4-chlorophenyl)urea [Luo 2008]; 1-[2-bromo-5-[4-(difluoromethyl)-3-methyl-5-oxo-4,5-dihydro-1H-1,2,4-triazol-1-yl]-4-fluorophenyl]-3-phenylurea [Luo 2008]; 1-[4-bromo-5-[4-(difluoromethyl)-3-methyl-5-oxo-4,5-dihydro-1H-1,2,4-triazol-1-yl]-2-fluorophenyl]-3-(4-chlorophenyl)urea [Luo 2008]; 1-[4-bromo-5-[4-(difluoromethyl)-3-methyl-5-oxo-4,5-dihydro-1H-1,2,4-triazol-1-yl]-2-fluorophenyl]-3-phenylurea [Luo 2008]; 1-[4-chloro-3-[4-(difluoromethyl)-3-methyl-5-oxo-4,5-dihydro-1H-1,2,4-triazol-1-yl]phenyl]-3-(4-chlorophenyl)urea [Luo 2008]; 1-[4-chloro-3-[4-(difluoromethyl)-3-methyl-5-oxo-4,5-dihydro-1H-1,2,4-triazol-1-yl]phenyl]-3-phenylurea [Luo 2008]; 2-[2,4-dichloro-5-(prop-2-yn-1-yloxy)phenyl]-5,6,7,8-tetrahydro[1,2,4]triazolo[4,3-a]pyridin-3(2H)-one (azafenidin) [Luo 2008]; 2-[2,4-dichloro-5-[4-(difluoromethyl)-3-methyl-5-oxo-4,5-dihydro-1H-1,2,4-triazol-1-yl]phenyl]-1H-isoindole-1,3(2H)-dione [Luo 2008]; 2-[2,4-dichloro-5-[4-(difluoromethyl)-3-methyl-5-oxo-4,5-dihydro-1H-1,2,4-triazol-1-yl]phenyl]-4,5,6,7-tetrahydro-1H-isoindole-1,3(2H)-dione [Luo 2008]; 2-[2,4-dichloro-5-[4-(difluoromethyl)-3-methyl-5-oxo-4,5-dihydro-1H-1,2,4-triazol-1-yl]phenyl]hexahydro-1H-isoindole-1,3(2H)-dione [Luo 2008]; 2-[2-bromo-5-[4-(difluoromethyl)-3-methyl-5-oxo-4,5-dihydro-1H-1,2,4-triazol-1-yl]-4-fluorophenyl]-1H-isoindole-1,3(2H)-dione [Luo 2008]; 2-[2-bromo-5-[4-(difluoromethyl)-3-methyl-5-oxo-4,5-dihydro-1H-1,2,4-triazol-1-yl]-4-fluorophenyl]-4,5,6,7-tetrahydro-1H-isoindole-1,3(2H)-dione [Luo 2008]; 2-[2-bromo-5-[4-(difluoromethyl)-3-methyl-5-oxo-4,5-dihydro-1H-1,2,4-triazol-1-yl]-4-fluorophenyl]hexahydro-1H-isoindole-1,3(2H)-dione [Luo 2008]; 2-[4-bromo-5-[4-(difluoromethyl)-3-methyl-5-oxo-4,5-dihydro-1H-1,2,4-triazol-1-yl]-2-fluorophenyl]-1H-isoindole-1,3(2H)-dione [Luo 2008]; 2-[4-bromo-5-[4-(difluoromethyl)-3-methyl-5-oxo-4,5-dihydro-1H-1,2,4-triazol-1-yl]-2-fluorophenyl]-4,5,6,7-tetrahydro-1H-isoindole-1,3(2H)-dione [Luo 2008]; 2-[4-bromo-5-[4-(difluoromethyl)-3-methyl-5-oxo-4,5-dihydro-1H-1,2,4-triazol-1-yl]-2-fluorophenyl]hexahydro-1H-isoindole-1,3(2H)-dione [Luo 2008]; 2-[4-chloro-3-[4-(difluoromethyl)-3-methyl-5-oxo-4,5-dihydro-1H-1,2,4-triazol-1-yl]phenyl]-1H-isoindole-1,3(2H)-dione [Luo 2008]
Inhibitors (-) in Chenopodium album: 2-[4-chloro-3-[4-(difluoromethyl)-3-methyl-5-oxo-4,5-dihydro-1H-1,2,4-triazol-1-yl]phenyl]-4,5,6,7-tetrahydro-1H-isoindole-1,3(2H)-dione [Luo 2008]; 2-[4-chloro-3-[4-(difluoromethyl)-3-methyl-5-oxo-4,5-dihydro-1H-1,2,4-triazol-1-yl]phenyl]hexahydro-1H-isoindole-1,3(2H)-dione [Luo 2008]; ethyl 2-chloro-3-[2-chloro-5-[4-(difluoromethyl)-3-methyl-5-oxo-4,5-dihydro-1H-1,2,4-triazol-1-yl]-4-fluorophenyl]propanoate (carfetrazone-ethyl) [Luo 2008]; methyl 2-[3-methyl-(2-fluoro-4-chloro-5-ethyl-sulfonamidephenyl)-4,5-dihydro-5-oxo-1H-1,2,4-triazol-4-yl]methylenephenyl-2-(E)-methoxyiminoacetate [Luo 2008]; methyl [2,4-dichloro-5-[4-(difluoromethyl)-3-methyl-5-oxo-4,5-dihydro-1H-1,2,4-triazol-1-yl]phenyl]amidosulfite (sulfentrazone) [Luo 2008]; 2-(2,4-dichloro-5-propoxyphenyl)-2,3,4,5,6,7-hexahydro-1H-isoindol-1-one [Zhang 2010]; 2-(3-amino-4-chlorophenyl)-2,3,4,5,6,7-hexahydro-1H-isoindol-1-one [Zhang 2010]; 2-(4-bromo-2-fluoro-5-hydroxyphenyl)-3-(prop-2-en-1-yloxy)-2,3,4,5,6,7-hexahydro-1H-isoindol-1-one [Zhang 2010]; 2-(4-bromo-2-fluoro-5-hydroxyphenyl)-3-hydroxy-2,3,4,5,6,7-hexahydro-1H-isoindol-1-one [Zhang 2010]; 2-(4-chloro-2-ethoxy-5-nitrophenyl)-3-hydroxy-2,3,4,5,6,7-hexahydro-1H-isoindol-1-one [Zhang 2010]; 2-(4-chloro-2-fluoro-5-methoxyphenyl)-3-hydroxyoctahydro-1H-isoindol-1-one [Zhang 2010]; 2-(4-chloro-2-fluoro-5-methoxyphenyl)-3-methoxy-2,3,4,5,6,7-hexahydro-1H-isoindol-1-one [Zhang 2010]; 2-(4-chloro-2-fluoro-5-methoxyphenyl)hexahydro-1H-isoindole-1,3(2H)-dione [Zhang 2010]; 2-(4-chloro-2-fluoro-5-propoxy-phenyl)-2,3,4,5,6,7-hexahydro-isoindol-1-one [Zhang 2010]; 2-(4-chloro-5-ethoxy-2-fluorophenyl)-2,3,4,5,6,7-hexahydro-1H-isoindol-1-one [Zhang 2010]; 2-(5-allyloxy-4-chloro-2-fluorophenyl)-2,3,4,5,6,7-hexahydro-isoindol-1-one [Zhang 2010]; 2-[2,4-dichloro-5-(prop-2-en-1-yloxy)phenyl]-3-hydroxy-2,3,4,5,6,7-hexahydro-1H-isoindol-1-one [Zhang 2010]; 2-[4-chloro-2-fluoro-5-(prop-2-en-1-yloxy)phenyl]-3-(prop-2-en-1-yloxy)-2,3,4,5,6,7-hexahydro-1H-isoindol-1-one [Zhang 2010]; 2-[4-chloro-2-fluoro-5-(prop-2-en-1-yloxy)phenyl]-3-hydroxy-2,3,4,5,6,7-hexahydro-1H-isoindol-1-one [Zhang 2010]; 2-[4-chloro-2-fluoro-5-(prop-2-en-1-yloxy)phenyl]-3-hydroxyoctahydro-1H-isoindol-1-one [Zhang 2010]; 2-[4-chloro-2-fluoro-5-(prop-2-yn-1-yloxy)phenyl]-3-hydroxyoctahydro-1H-isoindol-1-one [Zhang 2010]; 2-[4-chloro-2-fluoro-5-(propan-2-yloxy)phenyl]-2,3,4,5,6,7-hexahydro-1H-isoindol-1-one [Zhang 2010]; 2-[4-chloro-5-(cyclopentyloxy)-2-fluorophenyl]-3-hydroxyoctahydro-1H-isoindol-1-one [Zhang 2010]
Inhibitors (-) in Chenopodium album: 2-{4-chloro-2-fluoro-5-[(3-fluorobenzyl)oxy]phenyl}-3-hydroxy-2,3,4,5,6,7-hexahydro-1H-isoindol-1-one [Zhang 2010]; 2-{4-chloro-5-[(3-chlorobenzyl)oxy]-2-fluorophenyl}-3-(prop-2-en-1-yloxy)-2,3,4,5,6,7-hexahydro-1H-isoindol-1-one [Zhang 2010]; 2-{4-chloro-5-[(3-chlorobenzyl)oxy]-2-fluorophenyl}-3-ethoxy-2,3,4,5,6,7-hexahydro-1H-isoindol-1-one [Zhang 2010]; 2-{4-chloro-5-[(3-chlorobenzyl)oxy]-2-fluorophenyl}-3-methoxy-2,3,4,5,6,7-hexahydro-1H-isoindol-1-one [Zhang 2010]; 4-chloro-phthalimide [Zhang 2010]; chlorphthalim [Zhang 2010]; ethyl 2-[2-chloro-4-fluoro-5-(1-hydroxy-3-oxooctahydro-2H-isoindol-2-yl)phenoxy]propanoate [Zhang 2010]; ethyl 2-[2-chloro-5-(1,3-dioxooctahydro-2H-isoindol-2-yl)-4-fluorophenoxy]propanoate [Zhang 2010]; ethyl [2-chloro-4-fluoro-5-(1-hydroxy-3-oxooctahydro-2H-isoindol-2-yl)phenoxy]acetate [Zhang 2010]; ethyl [2-chloro-5-(1,3-dioxooctahydro-2H-isoindol-2-yl)-4-fluorophenoxy]acetate [Zhang 2010]; design, syntheses and crystal structures of N-phenyl pyrrolidin-2-ones and N-phenyl-1H-pyrrol-2-ones as protoporphyrinogen oxidase inhibitors, quantitative structure-activity relationships, overview [Zhang 2010]; oxadiargyl (derived from chlorphthalim) [Zhang 2010]; oxadiazon (derived from chlorphthalim) [Zhang 2010]; pentoxazone (derived from chlorphthalim) [Zhang 2010]; sulfentrazone (derived from chlorphthalim) [Zhang 2010]; (E)-4-ethoxy-3-methyl-4-oxobut-2-en-2-yl 2-chloro-4-fluoro-5-(3,4,5,6-tetrahydrophthalimido)benzoate [Chen 2017]; (E)-4-ethoxy-3-methyl-4-oxobut-2-en-2-yl 2-chloro-5-(3,4,5,6-tetrahydrophthalimido)benzoate [Chen 2017]; (E)-4-ethoxy-4-oxobut-2-en-2-yl 2-chloro-4-fluoro-5-(3,4,5,6-tetrahydrophthalimido)benzoate [Chen 2017]; (E)-4-ethoxy-4-oxobut-2-en-2-yl 2-chloro-5-(3,4,5,6-tetrahydrophthalimido)benzoate [Chen 2017]; (E)-4-oxo-4-propoxybut-2-en-1-yl 2-chloro-4-fluoro-5-(3,4,5,6-tetrahydrophthalimido)benzoate [Chen 2017]; (E)-4-oxo-4-propoxybut-2-en-1-yl 2-chloro-5-(3,4,5,6-tetrahydrophthalimido)benzoate [Chen 2017]; 1-(allyloxy)-1-oxopropan-2-yl 2-chloro-4-fluoro-5-(3,4,5,6-tetrahydrophthalimido)benzoate [Chen 2017]; 1-(allyloxy)-1-oxopropan-2-yl 2-chloro-5-(3,4,5,6-tetrahydrophthalimido)benzoate [Chen 2017]; 1-(allyloxy)-2-methyl-1-oxopropan-2-yl 2-chloro-4-fluoro-5-(3,4,5,6-tetrahydrophthalimido)benzoate [Chen 2017]; 1-(allyloxy)-2-methyl-1-oxopropan-2-yl 2-chloro-5-(3,4,5,6-tetrahydrophthalimido)benzoate [Chen 2017]; 1-ethoxy-3-methyl-1-oxobut-2-en-2-yl 2-chloro-4-fluoro-5-(3,4,5,6-tetrahydrophthalimido)benzoate [Chen 2017]
Inhibitors (-) in Chenopodium album: 1-ethoxy-3-methyl-1-oxobut-2-en-2-yl 2-chloro-5-(3,4,5,6-tetrahydrophthalimido)benzoate [Chen 2017]; 1-ethoxy-3-methyl-1-oxobut-3-en-2-yl 2-chloro-4-fluoro-5-(3,4,5,6-tetrahydrophthalimido)benzoate [Chen 2017]; 1-ethoxy-3-methyl-1-oxobut-3-en-2-yl 2-chloro-5-(3,4,5,6-tetrahydrophthalimido)benzoate [Chen 2017]; 2-((allyloxy)carbonyl)allyl 2-chloro-4-fluoro-5-(3,4,5,6-tetrahydrophthalimido)benzoate [Chen 2017]; 2-(allyloxy)-2-oxoethyl 2-chloro-4-fluoro-5-(3,4,5,6-tetrahydrophthalimido)benzoate [Chen 2017]; 2-(allyloxy)-2-oxoethyl 2-chloro-5-(3,4,5,6-tetrahydrophthalimido)benzoate [Chen 2017]; design and synthesis of tetrahydrophthalimidobenzoates as protoporphyrinogen IX oxidase inhibiting herbicides, structure activity relationships, overview. Substitution of a fluorine atom at the 4-position of benzene ring results in better herbicidal activity than that with non-substitution. Among the conjunctional groups, methylene group with more methyl substitutions is the best [Chen 2017]; 2-(1-(((2-((2-chloro-4-fluoro-5-(3-methyl-2,6-dioxo-4-(trifluoromethyl)-3,6-dihydropyrim idin-1(2H)-yl)phenyl)thio)acetyl)thio)methyl)cyclopropyl)acetate [Lee 2021]; butafenacil [Lee 2021]; ethyl 2-(1-(((2-((2-chloro-4-fluoro-5-(3-methyl-2,6-dioxo-4-(trifluoromethyl)-3,6-dihydropyrimid in-1(2H)-yl)phenyl)thio)acetyl)thio)methyl)cyclopropyl)acetate [Lee 2021]; ethyl 2-(1-(((2-((2-chloro-4-fluoro-5-(3-methyl-2,6-dioxo-4-(trifluoromethyl)-3,6-dihydropyrimidin-1(2H)-yl)phenyl)thio)propanoyl)thio)methyl)cyclopropyl)acetate [Lee 2021]; isopropyl 2-(1-(((2-((2-chloro-4-fluoro-5-(3-methyl-2,6-dioxo-4-(trifluoromethyl)-3,6-dihydropyr imidin-1(2H)-yl)phenyl)thio)acetyl)thio)methyl)cyclopropyl)acetate [Lee 2021]; isopropyl 2-(1-(((2-((2-chloro-4-fluoro-5-(3-methyl-2,6-dioxo-4-(trifluoromethyl)-3,6-dihydropyr imidin-1(2H)-yl)phenyl)thio)propanoyl)thio)methyl)cyclopropyl)acetate [Lee 2021]; methyl 2-(1-((((2-chloro-4-fluoro-5-(3-methyl-2,6-dioxo-4-(trifluoromethyl)-3,6-dihydropyrimidi n-1(2H)-yl)phenyl)alanyl)thio)methyl)cyclopropyl)acetate [Lee 2021]; methyl 2-(1-((((2-chloro-4-fluoro-5-(3-methyl-2,6-dioxo-4-(trifluoromethyl)-3,6-dihydropyrimidi n-1(2H)-yl)phenyl)glycyl)thio)methyl)cyclopropyl)acetate [Lee 2021]; methyl 2-(1-(((2-((2-chloro-4-fluoro-5-(3-methyl-2,6-dioxo-4-(trifluoromethyl)-3,6-dihydropyrim idin-1(2H)-yl)phenyl)thio)propanoyl)thio)methyl)cyclopropyl)acetamide [Lee 2021]; methyl 2-(1-(((2-((2-chloro-4-fluoro-5-(3-methyl-2,6-dioxo-4-(trifluoromethyl)-3,6-dihydropyrimidin-1(2H)-yl)phenyl)thio)propanoyl)thio)methyl)cyclopropyl)acetate [Lee 2021]
Inhibitors (-) in Chenopodium album: propyl 2-(1-(((2-((2-chloro-4-fluoro-5-(3-methyl-2,6-dioxo-4-(trifluoromethyl)-3,6-dihydropyrimi din-1(2H)-yl)phenyl)thio)propanoyl)thio)methyl)cyclopropyl)acetate [Lee 2021]; saflufenacil [Lee 2021]; tiafenacil [Lee 2021]
Source tissue in Chenopodium album: leaf [Chen 2017]
Application in Chenopodium album: agriculture (Protox is one of the most important action targets of herbicides) [Luo 2008]
Names used in Chenopodium album: protox [Luo 2008]; PPO [Zhang 2010, Lee 2021]; protoporphyrinogen IX oxidase [Chen 2017]; protoporphyrinogen oxidase [Lee 2021]

Protein in Digitaria sanguinalis / Echinochloa crus-galli: studied in [Luo 2008, Zhang 2010, Chen 2017, Lee 2021]
Natural substrates and products in Digitaria sanguinalis / Echinochloa crus-galli: protoporphyrinogen IX + 3 O2 -> protoporphyrin IX + 3 H2O2 [Lee 2021]
Substrates and products in Digitaria sanguinalis / Echinochloa crus-galli: protoporphyrinogen-IX + 3 O2 -> protoporphyrin-IX + 3 H2O2 [Luo 2008]
Inhibitors (-) in Digitaria sanguinalis / Echinochloa crus-galli: 1-(4-chlorophenyl)-3-[2,4-dichloro-5-[4-(difluoromethyl)-3-methyl-5-oxo-4,5-dihydro-1H-1,2,4-triazol-1-yl]phenyl]urea [Luo 2008]; 1-[2,4-dichloro-5-[4-(difluoromethyl)-3-methyl-5-oxo-4,5-dihydro-1H-1,2,4-triazol-1-yl]phenyl]-3-phenylurea [Luo 2008]; 1-[2-bromo-5-[4-(difluoromethyl)-3-methyl-5-oxo-4,5-dihydro-1H-1,2,4-triazol-1-yl]-4-fluorophenyl]-3-(4-chlorophenyl)urea [Luo 2008]; 1-[2-bromo-5-[4-(difluoromethyl)-3-methyl-5-oxo-4,5-dihydro-1H-1,2,4-triazol-1-yl]-4-fluorophenyl]-3-phenylurea [Luo 2008]; 1-[4-bromo-5-[4-(difluoromethyl)-3-methyl-5-oxo-4,5-dihydro-1H-1,2,4-triazol-1-yl]-2-fluorophenyl]-3-(4-chlorophenyl)urea [Luo 2008]; 1-[4-bromo-5-[4-(difluoromethyl)-3-methyl-5-oxo-4,5-dihydro-1H-1,2,4-triazol-1-yl]-2-fluorophenyl]-3-phenylurea [Luo 2008]; 1-[4-chloro-3-[4-(difluoromethyl)-3-methyl-5-oxo-4,5-dihydro-1H-1,2,4-triazol-1-yl]phenyl]-3-(4-chlorophenyl)urea [Luo 2008]; 1-[4-chloro-3-[4-(difluoromethyl)-3-methyl-5-oxo-4,5-dihydro-1H-1,2,4-triazol-1-yl]phenyl]-3-phenylurea [Luo 2008]; 2-[2,4-dichloro-5-(prop-2-yn-1-yloxy)phenyl]-5,6,7,8-tetrahydro[1,2,4]triazolo[4,3-a]pyridin-3(2H)-one (azafenidin) [Luo 2008]; 2-[2,4-dichloro-5-[4-(difluoromethyl)-3-methyl-5-oxo-4,5-dihydro-1H-1,2,4-triazol-1-yl]phenyl]-1H-isoindole-1,3(2H)-dione [Luo 2008]; 2-[2,4-dichloro-5-[4-(difluoromethyl)-3-methyl-5-oxo-4,5-dihydro-1H-1,2,4-triazol-1-yl]phenyl]-4,5,6,7-tetrahydro-1H-isoindole-1,3(2H)-dione [Luo 2008]; 2-[2,4-dichloro-5-[4-(difluoromethyl)-3-methyl-5-oxo-4,5-dihydro-1H-1,2,4-triazol-1-yl]phenyl]hexahydro-1H-isoindole-1,3(2H)-dione [Luo 2008]; 2-[2-bromo-5-[4-(difluoromethyl)-3-methyl-5-oxo-4,5-dihydro-1H-1,2,4-triazol-1-yl]-4-fluorophenyl]-1H-isoindole-1,3(2H)-dione [Luo 2008]; 2-[2-bromo-5-[4-(difluoromethyl)-3-methyl-5-oxo-4,5-dihydro-1H-1,2,4-triazol-1-yl]-4-fluorophenyl]-4,5,6,7-tetrahydro-1H-isoindole-1,3(2H)-dione [Luo 2008]; 2-[2-bromo-5-[4-(difluoromethyl)-3-methyl-5-oxo-4,5-dihydro-1H-1,2,4-triazol-1-yl]-4-fluorophenyl]hexahydro-1H-isoindole-1,3(2H)-dione [Luo 2008]; 2-[4-bromo-5-[4-(difluoromethyl)-3-methyl-5-oxo-4,5-dihydro-1H-1,2,4-triazol-1-yl]-2-fluorophenyl]-1H-isoindole-1,3(2H)-dione [Luo 2008]; 2-[4-bromo-5-[4-(difluoromethyl)-3-methyl-5-oxo-4,5-dihydro-1H-1,2,4-triazol-1-yl]-2-fluorophenyl]-4,5,6,7-tetrahydro-1H-isoindole-1,3(2H)-dione [Luo 2008]; 2-[4-bromo-5-[4-(difluoromethyl)-3-methyl-5-oxo-4,5-dihydro-1H-1,2,4-triazol-1-yl]-2-fluorophenyl]hexahydro-1H-isoindole-1,3(2H)-dione [Luo 2008]
Inhibitors (-) in Digitaria sanguinalis / Echinochloa crus-galli: 2-[4-chloro-3-[4-(difluoromethyl)-3-methyl-5-oxo-4,5-dihydro-1H-1,2,4-triazol-1-yl]phenyl]-1H-isoindole-1,3(2H)-dione [Luo 2008]; 2-[4-chloro-3-[4-(difluoromethyl)-3-methyl-5-oxo-4,5-dihydro-1H-1,2,4-triazol-1-yl]phenyl]-4,5,6,7-tetrahydro-1H-isoindole-1,3(2H)-dione [Luo 2008]; 2-[4-chloro-3-[4-(difluoromethyl)-3-methyl-5-oxo-4,5-dihydro-1H-1,2,4-triazol-1-yl]phenyl]hexahydro-1H-isoindole-1,3(2H)-dione [Luo 2008]; ethyl 2-chloro-3-[2-chloro-5-[4-(difluoromethyl)-3-methyl-5-oxo-4,5-dihydro-1H-1,2,4-triazol-1-yl]-4-fluorophenyl]propanoate (carfetrazone-ethyl) [Luo 2008]; methyl 2-[3-methyl-(2-fluoro-4-chloro-5-ethyl-sulfonamidephenyl)-4,5-dihydro-5-oxo-1H-1,2,4-triazol-4-yl]methylenephenyl-2-(E)-methoxyiminoacetate [Luo 2008]; methyl [2,4-dichloro-5-[4-(difluoromethyl)-3-methyl-5-oxo-4,5-dihydro-1H-1,2,4-triazol-1-yl]phenyl]amidosulfite (sulfentrazone) [Luo 2008]; 2-(2,4-dichloro-5-propoxyphenyl)-2,3,4,5,6,7-hexahydro-1H-isoindol-1-one [Zhang 2010]; 2-(3-amino-4-chlorophenyl)-2,3,4,5,6,7-hexahydro-1H-isoindol-1-one [Zhang 2010]; 2-(4-bromo-2-fluoro-5-hydroxyphenyl)-3-(prop-2-en-1-yloxy)-2,3,4,5,6,7-hexahydro-1H-isoindol-1-one [Zhang 2010]; 2-(4-bromo-2-fluoro-5-hydroxyphenyl)-3-hydroxy-2,3,4,5,6,7-hexahydro-1H-isoindol-1-one [Zhang 2010]; 2-(4-chloro-2-ethoxy-5-nitrophenyl)-3-hydroxy-2,3,4,5,6,7-hexahydro-1H-isoindol-1-one [Zhang 2010]; 2-(4-chloro-2-fluoro-5-methoxyphenyl)-3-hydroxyoctahydro-1H-isoindol-1-one [Zhang 2010]; 2-(4-chloro-2-fluoro-5-methoxyphenyl)-3-methoxy-2,3,4,5,6,7-hexahydro-1H-isoindol-1-one [Zhang 2010]; 2-(4-chloro-2-fluoro-5-methoxyphenyl)hexahydro-1H-isoindole-1,3(2H)-dione [Zhang 2010]; 2-(4-chloro-2-fluoro-5-propoxy-phenyl)-2,3,4,5,6,7-hexahydro-isoindol-1-one [Zhang 2010]; 2-(4-chloro-5-ethoxy-2-fluorophenyl)-2,3,4,5,6,7-hexahydro-1H-isoindol-1-one [Zhang 2010]; 2-(5-allyloxy-4-chloro-2-fluorophenyl)-2,3,4,5,6,7-hexahydro-isoindol-1-one [Zhang 2010]; 2-[2,4-dichloro-5-(prop-2-en-1-yloxy)phenyl]-3-hydroxy-2,3,4,5,6,7-hexahydro-1H-isoindol-1-one [Zhang 2010]; 2-[4-chloro-2-fluoro-5-(prop-2-en-1-yloxy)phenyl]-3-(prop-2-en-1-yloxy)-2,3,4,5,6,7-hexahydro-1H-isoindol-1-one [Zhang 2010]; 2-[4-chloro-2-fluoro-5-(prop-2-en-1-yloxy)phenyl]-3-hydroxy-2,3,4,5,6,7-hexahydro-1H-isoindol-1-one [Zhang 2010]; 2-[4-chloro-2-fluoro-5-(prop-2-en-1-yloxy)phenyl]-3-hydroxyoctahydro-1H-isoindol-1-one [Zhang 2010]; 2-[4-chloro-2-fluoro-5-(prop-2-yn-1-yloxy)phenyl]-3-hydroxyoctahydro-1H-isoindol-1-one [Zhang 2010]

References:
[Corrigall 1998] Corrigall, A.V.; Siziba, K.B.; Maneli, M.H.; Shephard, E.G.; Ziman, M.; Dailey, T.A.; Dailey, H.A.; Kirsch, R.E.; Meissner, P.N. Purification of and kinetic studies on a cloned protoporphyrinogen oxidase from the aerobic bacterium Bacillus subtilis (1998), Arch. Biochem. Biophys., 358, 251-256.
[Jeong 2001] Jeong, E.; Han, O. Purification and characterization of Bacillus subtilis protoporphyrinogen oxidase and pre-equilibrium behavior during oxidation of protoporphyrinogen IX (2001), J. Biochem. Mol. Biol., 34, 39-42.
[Jeong 2003] Jeong, E.; Houn, T.; Kuk, Y.; Kim, E.S.; Chandru, H.K.; Baik, M.; Back, K.; Guh, J.O.; Han, O. A point mutation of valine-311 to methionine in Bacillus subtilis protoporphyrinogen oxidase does not greatly increase resistance to the diphenyl ether herbicide oxyfluorfen (2003), Bioorg. Chem., 31, 389-397.
[Jung 2004] Jung, S.; Chung, J.S.; Chon, S.U.; Kuk, Y.I.; Lee, H.J.; Guh, J.O.; Back, K. Expression of recombinant protoporphyrinogen oxidase influences growth and morphological characteristics in transgenic rice (2004), Plant Growth Regul., 42, 283-288.
[Shepherd 2005] Shepherd, M.; Dailey, H.A. A continuous fluorimetric assay for protoporphyrinogen oxidase by monitoring porphyrin accumulation (2005), Anal. Biochem., 344, 115-121.
[Kuk 2005] Kuk, Y.I.; Lee, H.J.; Chung, J.S.; Kim, K.M.; Lee, S.B.; Ha, S.B.; Back, K.; Guh, J.O. Expression of a Bacillus subtilis protoporphyrinogen oxidase gene in rice plants reduces sensitivity to peroxidizing herbicides (2005), Biol. Plant., 49, 577-583.
[Corradi 2006] Corradi, H.R.; Corrigall, A.V.; Boix, E.; Mohan, C.G.; Sturrock, E.D.; Meissner, P.N.; Acharya, K.R. Crystal structure of protoporphyrinogen oxidase from Myxococcus xanthus and its complex with the inhibitor acifluorfen (2006), J. Biol. Chem., 281, 38625-38633.
[Yang 2006] Yang, K.; Jung, S.; Lee, Y.; Back, K. Modifying Myxococcus xanthus protoporphyrinogen oxidase to plant codon usage and high level of oxyfluorfen resistance in transgenic rice (2006), Pestic. Biochem. Physiol., 86, 186-194.
[Jung 2006] Jung, S.; Lee, Y.; Back, K. A tobacco plastidal transit sequence cannot override the dual targeting capacity of Myxococcus xanthus protoporphyrinogen oxidase in transgenic rice (2006), Pestic. Biochem. Physiol., 86, 49-56.
[Luo 2008] Luo, Y.P.; Jiang, L.L.; Wang, G.D.; Chen, Q.; Yang, G.F. Syntheses and herbicidal activities of novel triazolinone derivatives (2008), J. Agric. Food Chem., 56, 2118-2124.
[Lee 2007] Lee, K.; Yang, K.; Kang, K.; Kang, S.; Lee, N.; Back, K. Use of Myxococcus xanthus protoporphyrinogen oxidase as a selectable marker for transformation of rice (2007), Pestic. Biochem. Physiol., 88, 31-35.
[Jung 2008a] Jung, H.I.; Kuk, Y.I.; Back, K.; Burgos, N.R. Resistance pattern and antioxidant enzyme profiles of protoporphyrinogen oxidase (PROTOX) inhibitor-resistant transgenic rice (2008), Pestic. Biochem. Physiol., 91, 53-65.
[Sun 2009] Sun, L.; Wen, X.; Tan, Y.; Li, H.; Yang, X.; Zhao, Y.; Wang, B.; Cao, Q.; Niu, C.; Xi, Z. Site-directed mutagenesis and computational study of the Y366 active site in Bacillus subtilis protoporphyrinogen oxidase (2009), Amino Acids, 37, 523-530.
[Tan 2008] Tan, Y.; Sun, L.; Xi, Z.; Yang, G.F.; Jiang, D.Q.; Yan, X.P.; Yang, X.; Li, H.Y. A capillary electrophoresis assay for recombinant Bacillus subtilis protoporphyrinogen oxidase (2008), Anal. Biochem., 383, 200-204.
[Roy 2010] Roy, K.; Paul, S. Docking and 3D QSAR studies of protoporphyrinogen oxidase inhibitor 3H-pyrazolo[3,4-d][1,2,3]triazin-4-one derivatives (2010), J. Mol. Model., 16, 137-153.
[Zhang 2010] Zhang, L.; Tan, Y.; Wang, N.X.; Wu, Q.Y.; Xi, Z.; Yang, G.F. Design, syntheses and 3D-QSAR studies of novel N-phenyl pyrrolidin-2-ones and N-phenyl-1H-pyrrol-2-ones as protoporphyrinogen oxidase inhibitors (2010), Bioorg. Med. Chem., 18, 7948-7956.
[Qin 2010] Qin, X.; Sun, L.; Wen, X.; Yang, X.; Tan, Y.; Jin, H.; Cao, Q.; Zhou, W.; Xi, Z.; Shen, Y. Structural insight into unique properties of protoporphyrinogen oxidase from Bacillus subtilis (2010), J. Struct. Biol., 170, 76-82.
[Hansson 1997] Hansson, M.; Gustafsson, M.C.; Kannangara, C.G.; Hederstedt, L. Isolated Bacillus subtilis HemY has coproporphyrinogen III to coproporphyrin III oxidase activity (1997), Biochim. Biophys. Acta, 1340, 97-104.
[Boateng 2015] Boateng, M.; Corrigall, A.; Sturrock, E.; Meissner, P. Characterisation of the flavin adenine dinucleotide binding region of Myxococcus xanthus protoporphyrinogen oxidase (2015), Biochem. Biophys. Rep., 4, 306-311 .
[Park 2017] Park, J.; Tran, L.; Jung, S. A protoporphyrinogen oxidase gene expression influences responses of transgenic rice to oxyfluorfen (2017), Biol. Plant., 61, 659-666 .
[Chun 2013] Chun, Y.; Kim, D.; Park, K.; Jeong, S.; Park, S.; Back, K.; Kim, C. Fitness cost and competitive ability of transgenic herbicide-tolerant rice expressing a protoporphyrinogen oxidase gene (2013), J. Ecol. Environ., 36, 39-47 .
[Chen 2017] Chen, L.; Zhang, Y.; Yu, H.; Cui, D.; Li, B. Tetrahydrophthalimidobenzoates as protoporphyrinogen IX oxidase inhibiting herbicides (2017), Pestic. Biochem. Physiol., 139, 40-45 .
[Lee 2021] Lee, W.; Kwon, Y.; Lee, K.; Choi, J.; Seu, Y. Synthesis of cyclopropyl ester and amide substituted pyrimidinediones as protoporphyrinogen oxidase-inhibiting herbicides (2021), Bull. Korean Chem. Soc., 42, 420-428 .